Organism: Arabidopsis thaliana
Source: PlantGSEA

Genes (380):
AT2G13640, AT5G22390, CO, AT3G20395, AT1G22660, AT4G02400, AT4G28940, AT2G43560, AT5G35450, AT1G63310, WRKY40, JAZ10, GulLO3, AT3G59160, TUA6, LARP1b, AT1G74050, NOL, SCPL13, ML5, DES-1-LIKE, AT5G47690, AT1G30260, TBL2, AT2G35470,
AT4G35910, S6K2, PLC2, IRX1, AT1G61730, AT3G09690, AT1G12230, AT4G16380, BGAL4, AT3G46840, APY1, AT3G58300, AT2G04750, TCP9, DSS1(I), AT2G40960, AT4G24175, AT3G18430, BIR1, AT5G24165, AT3G22600, AT5G25280, PAR1, AT5G47180, AT5G53940,
AT1G65690, BAM6, AT4G24610, AT2G02590, AT2G18720, BHLH92, AT4G24130, AT1G47810, AT1G21245, AT4G33230, AT5G63550, AT5G34930, AT1G37020, AT3G55720, AT4G23610, AT2G27630, AT5G10900, AT4G03930, AT2G32600, AT5G16890, SPL14, AT3G21650, AT1G77800, AT3G21400, SAUR29,
EXPA17, AT1G17150, AT3G19990, PUR2, mMDH1, AT5G57150, AT2G20150, AT2G15130, AT4G20040, GATL2, AO, HUA1, AT2G28870, AT2G41000, ACP1, AT2G37585, AT3G57490, LOX5, AT1G22290, AT1G51040, AT5G05010, MGT7, LBD28, AT3G16610, AT3G17740,
AT3G06890, AT3G45440, AT5G44230, AT1G49380, KAC2, CHR42, ALE1, NAP5, UGD1, AT2G02050, AT5G63180, MAC5B, AT1G76880, FH8, AT2G25980, AT1G11710, CYP78A9, DECOY, NSN1, PPD1, OFP3, La2, AT5G09670, ICME-LIKE1, AT2G18910,
AT5G24880, AT5G06220, ELP6, PMEPCRA, AT5G27410, LRL1, ECP63, FD, AT2G36330, AT2G40450, AT4G29240, AT4G15430, AT3G32047, AT3G50520, VIP2, RAB18, CDC20.3, ECT1, AT1G32280, AT5G53880, AT1G33170, RPB5C, AT4G16040, AT1G71950, MIS12,
TAT7, PP2-B13, AT4G01280, ERD10, NRT1.8, RHA1B, AT1G61150, AT5G64550, EULS3, ORG1, AT5G07950, AT1G51320, MEF29, AT2G42080, PYD1, AT1G36320, HOS3-1, AT5G38340, ACC1, AT5G24790, AT5G23575, AT3G13600, AMT1;5, FRS4, AT5G16230,
CYP71B11, UBC27, AT4G28300, PHB2, AT5G15080, AT4G16900, LON1, AT5G60590, AT2G30430, AT5G45220, NEK1, AT5G12110, AT4G14380, AT2G29800, AT5G18630, GLIP2, HDG7, AT3G51510, AT5G35737, AT3G62040, PERK3, ERF1-1, EXP3, AT4G02620, AT3G07510,
JP630, AT5G57120, CYCD5;1, BGLU19, CYB-1, AT5G45530, RIP4, AT5G51530, LEA18, AT3G23970, UBP13, JAL31, AT5G04010, NDT1, MES8, AT2G30990, APS2, AT2G20950, TAAC, MUM2, PSRP3/2, IP5PII, AT1G80690, AT2G18530, AT3G60920,
AT1G10110, AT1G48430, AT3G21980, AT3G01820, AT1G27030, AT5G45780, AT1G30080, UBA 2, AT2G48020, AT4G31180, AT1G34750, PERK6, AT4G04480, AT4G10050, AT1G09310, AT1G29090, AT3G01130, AT4G00300, PUP15, AT4G05460, AT3G19300, GRF9, AT5G02460, AT3G48230, CGL1,
AT4G26800, PRA1.F4, AT1G51400, CSLD4, AT5G13620, AT3G49560, AT5G50520, AT5G22960, AT4G21660, AT1G62170, AT3G28710, AT1G05730, AT5G03830, AT4G19270, SPA3, SSR16, P1R1, PSF1, AT3G04930, AT4G36420, MSH3, OFP5, AT5G59260, G2484-1, AT4G33710,
PTL, DAR4, AT1G54770, AT3G01860, AT1G20950, NAC074, ABCA12, PRA1.B1, AT3G45443, AT2G26190, AT1G28630, AT5G05820, EIF4A-2, AT5G60380, PKR2, AT3G58950, AT5G44350, AT3G13820, LHCB3, AT4G10540, AT3G51660, AT3G17500, AT1G07070, AT5G57840, AT3G04450,
AT3G11600, MUB5, PDE337, PDF1, AT5G51300, AT5G63230, AT5G60050, TOC75-IV, AT3G42310, AT3G04700, AT5G45440, AT4G31830, LYK2, AT3G08790, AT4G12640, GNL2, ATAF1, IQD5, NIP1, AT5G36930, AT2G20010, AT5G49990, AT2G10920, AT1G09040, AT5G63100,
AT3G10770, MAN2, CYP78A5, AIL6, AT1G60400, RBOHB, OEP16-3, sks14, AT2G17740, PPCK2, LHY, AT1G68660, AT2G46290, ABCI7, BGLU15, AT1G04780, AT2G03360, AT5G64130, AT2G03270, AT1G23570, PPT1, AT4G19500, AT2G43445, AFH1, GLY3,
LBD22, NSI, AT4G10450, NRAMP6, AT1G14130, ARI15, NAC016, AL6, GRP3S, ATL63, AT3G48630, GIP1, CAP1, AT3G61390, AT5G52820, AT1G55030, AT1G29430, ETT, AT1G29380, AT2G11010, AT2G22690, AT1G77750, AT5G47050, NAC014, AT1G72530,
AT2G27330, PI4K GAMMA 1, AT1G53870, AT1G29450, CRU2

Down-regulated genes that were nonadditively expressed in allopolyploid line 1200 relative to the 1:1 parent mix--parentmix_1200_FDR_CommonVar (Dataset S2 PubmedID:19274085)

Gene set: GAETA_ALLOPOLYPLOID/PARENT-MIX1200_COMMONVAR_DN
Background Studies in resynthesized Brassica napus allopolyploids indicate that homoeologous chromosome exchanges in advanced generations (S5:6) alter gene expression through the loss and doubling of homoeologous genes within the rearrangements. Rearrangements may also indirectly affect global gene expression if homoeologous copies of gene regulators within rearrangements have differential affects on the transcription of genes in networks. Methodology/Principal Findings We utilized Arabidopsis 70mer oligonucleotide microarrays for exploring gene expression in three resynthesized B. napus lineages at the S0:1 and S5:6 generations as well as their diploid progenitors B. rapa and B. oleracea. Differential gene expression between the progenitors and additive (midparent) expression in the allopolyploids were tested. The S5:6 lines differed in the number of genetic rearrangements, allowing us to test if the number of genes displaying nonadditive expression was related to the number of rearrangements. Estimates using per-gene and common variance ANOVA models indicated that 6¨C15% of 26,107 genes were differentially expressed between the progenitors. Individual allopolyploids showed nonadditive expression for 1.6¨C32% of all genes. Less than 0.3% of genes displayed nonadditive expression in all S0:1 lines and 0.1¨C0.2% were nonadditive among all S5:6 lines. Differentially expressed genes in the polyploids were over-represented by genes differential between the progenitors. The total number of differentially expressed genes was correlated with the number of genetic changes in S5:6 lines under the common variance model; however, there was no relationship using a per-gene variance model, and many genes showed nonadditive expression in S0:1 lines. Conclusions/Significance Few genes reproducibly demonstrated nonadditive expression among lineages, suggesting few changes resulted from a general response to polyploidization. Furthermore, our microarray analysis did not provide strong evidence that homoeologous rearrangements were a determinant of genome-wide nonadditive gene expression. In light of the inherent limitations of the Arabidopsis microarray to measure gene expression in polyploid Brassicas, further studies are warranted
Authors: Liming Lai and Xijin Ge
Collection: Literature
